TRAPPC1: pathway-derived functional interactions
Reactome functional interaction network. Organism: Homo sapiens.

- TRAPPC1 acts on [catalysis, same complex, shared input] RAB1A.
- TRAPPC1 acts on [catalysis] CHM, CHML, GDI1, GDI2.
- TRAPPC1 is acted on by [catalysis] CSNK1D.
- TRAPPC1 is functionally linked, without direction, to [same complex, shared input] AREG, CD59, CNIH1, CNIH2, CNIH3, COL7A1, CTSC, CTSZ, F5, F8, FOLR1, GOLGA2, GORASP1, GOSR2, GRIA1, LMAN1, MCFD2, SEC13, SEC22B, SEC23A, SEC23IP, SEC24A, SEC24B, SEC24C, SEC24D, SEC31A, SERPINA1, STX5, TGFA, TMED10, TMED2, USO1.
- TRAPPC1 is functionally linked, without direction, to [same complex] TRAPPC10, TRAPPC11, TRAPPC12, TRAPPC13, TRAPPC2B, TRAPPC2L, TRAPPC3, TRAPPC4, TRAPPC5, TRAPPC6A, TRAPPC6B, TRAPPC8, TRAPPC9.